prephenate decarboxylase
EC 4.1.1.100
Class: Lyases > Carbon-carbon lyases > Carboxy-lyases
Systematic name: prephenate carboxy-lyase (3-[(4R)-4-hydroxycyclohexa-1,5-dien-1-yl]-2-oxopropanoate-forming)
Also called: BacA; AerD; SalX; non-aromatizing prephenate decarboxylase

Reaction:
* prephenate = 3-[(4R)-4-hydroxycyclohexa-1,5-dien-1-yl]-2-oxopropanoate + CO2

Reactions in KEGG:
* Prephenate <=> 3-[(4R)-4-Hydroxycyclohexa-1,5-dien-1-yl]-2-oxopropanoate + CO2 (R10934)

Substrates:
* prephenate

Products:
* 3-[(4R)-4-hydroxycyclohexa-1,5-dien-1-yl]-2-oxopropanoate; CO2

Pathways:
* Biosynthesis of various antibiotics (map00998)
* Metabolic pathways (map01100)
* Biosynthesis of secondary metabolites (map01110)

Comment:
* The enzyme, characterized from the bacterium Bacillus subtilis, is involved in the biosynthesis of the nonribosomally synthesized dipeptide antibiotic bacilysin, composed of L-alanine and L-anticapsin. The enzyme isomerizes only the pro-R double bond in prephenate.

Orthologs:
* prephenate decarboxylase (bacA, K19546)

History:
* EC 4.1.1.100 created 2015

References:
* Mahlstedt SA and Walsh CT. Investigation of anticapsin biosynthesis reveals a four-enzyme pathway to tetrahydrotyrosine in Bacillus subtilis. Biochemistry 49:912-23 (2010) PMID:20052993
* Mahlstedt S et al. Prephenate decarboxylases: a new prephenate-utilizing enzyme family that performs nonaromatizing decarboxylation en route to diverse secondary metabolites. Biochemistry 49:9021-3 (2010) PMID:20863139
* Parker JB and Walsh CT. Olefin isomerization regiochemistries during tandem action of BacA and BacB on prephenate in bacilysin biosynthesis. Biochemistry 51:3241-51 (2012) PMID:22483065
